MNXR200730: reaction in the MetaNetX namespace

Reaction: inositol [side 1] = inositol [side 2]
Mass and charge balanced. Transport between compartments.

The same reaction in each source database:
- MetaCyc TRANS-RXN0-614: an inositol [inside] <=> an inositol [outside]
